Organism: Escherichia coli O139:H28 (strain E24377A / ETEC)

Sub-pathway: L-threonine from L-aspartate
Step 4 of 5: Homoserine kinase, gene thrB (EcE24377A_0002), UniProt A7ZH92, EC 2.7.1.39
  L-homoserine + ATP = O-phospho-L-homoserine + ADP + H(+) [RHEA:13985]
  Location: Cytoplasm
  Evidence for the pathway: by sequence model

Pathway: L-threonine biosynthesis (amino-acid biosynthesis) in Escherichia coli O139:H28 (strain E24377A / ETEC).
